Organism: Lactobacillaceae
Source: RegPrecise 3
Regulator type: Transcription factor
Regulation mode: repressor
Genomes: Lactobacillus plantarum WCFS1 (2 genes); Pediococcus pentosaceus ATCC 25745 (2 genes); Lactobacillus sakei subsp. sakei 23K (1 genes); Lactobacillus casei ATCC 334 (1 genes); Lactobacillus rhamnosus GG (1 genes)
Most common sites: TTTAGATGTCTTGACACCTATG, CATAGGTGTCAAGACATCTAAA, AATTAATGTCTTGACACTTGTA, TACAAGTGTCAAGACATTAATT, TTAAGGTGTGTTGACACCTGTA, CTAGGGTGTCAAGACACCCTAA

Regulated gene orthologs, most conserved first:
- niaP (Niacin transporter NiaP): 4 of 5 genomes (PEPE_0213, LSA1529, LSEI_2277, LGG_02281)
- niaR (NAD biosynthesis transcription regulator, HTH_11 family): 2 of 5 genomes (lp_2770, PEPE_0214)
- pncB (Nicotinate phosphoribosyltransferase (EC 2.4.2.11)): 1 of 5 genomes (lp_2771)

Regulog: NiaR - Lactobacillaceae
Biological process: NAD biosynthesis
Effector: Niacin
Regulator family: NiaR
